Omics-based interpretation of synergism in a soil-derived cellulose-degrading microbial community
Omics-based interpretation of synergism in a soil-derived cellulose-degrading microbial community. Yizhuang Zhou, et al. Sci Rep. 2014;4:5288. PMC5381534, F2

Pathway analysis () and structural comparisons with the C. straminisolvens-containing SF356 enrichment were used to generate predictions regarding saccharification and downstream metabolism in the F1RT consortium. Phylotypes FC3 and FC4 were predicted to be (facultative) aerobes and are thus likely to consume oxygen by utilizing substrates contained in PCS media. Crucially this provides, and subsequently maintains, the anoxic environment (shaded grey) that is required for FC1-2 and FC6 to degrade cellulose and various hemicellulose substrates, through the use of different glycoside hydrolases (GH) arranged in cellulosomes and/or free-enzyme systems. Metabolic reconstruction suggests that all anaerobic phylotypes are capable of fermenting the various sugars produced via cellulose and hemicellulose hydrolysis. The major fermentation end-products were predicted to be acetate, ethanol and succinate (bold text) as well as formate and lactate. FC3 and FC4 are able to utilize ethanol and acetate (glyoxylate cycle) as well as succinate (succinate to cytochrome bo oxidase electron transfer). Selected GH families are indicated for FC1-2 and FC6; for complete GH catalogs refer to . For a detailed pathway analysis of FC1-7 refer to .
